RbsR regulon
Psychromonas ingrahamii 37, RegPrecise 3

Biological process: Ribose utilization
Effector: Ribose
Regulator family: LacI
Regulator locus tag: Ping_0345
Regulog: RbsR - Psychromonadaceae/Aeromonadales
Regulator type: Transcription factor
Regulation mode: repressor
Size: 6 genes in 1 operons
Method: comparative genomics reconstruction; positions are relative to the first gene's start codon

Regulated operons:
- rbsD-rbsA-rbsC-rbsB-rbsK-rbsR. Site: CCATCGAAACGTTTGCGCAA at -107 (score 5.6). Genes: rbsD (Ping_0340): D-ribose pyranase (D-ribose mutarotase) (EC 5.5.1.n1); rbsA (Ping_0341): Ribose ABC transport system, ATP-binding protein RbsA (TC 3.A.1.2.1); rbsC (Ping_0342): Ribose ABC transport system, permease protein RbsC (TC 3.A.1.2.1); rbsB (Ping_0343): Ribose ABC transport system, periplasmic ribose-binding protein RbsB (TC 3.A.1.2.1); rbsK (Ping_0344): Ribokinase (EC 2.7.1.15); rbsR (Ping_0345): Transcriptional repressor of ribose utilization, LacI family.
